MNXR150987: 8,11,14-eicosatrienoyl-CoA,ferrocytochrome-b5:oxygen oxidoreductase (5,6-cis-dehydrogenating)

Reaction: (8Z,11Z,14Z)-eicosatrienoyl-CoA (MNXM1104037) + 2 Ferrocytochrome b5 (MNXM726616) + O2 (MNXM735438) = (5Z,8Z,11Z,14Z)-eicosatetraenoyl-CoA (MNXM1104493) + 2 Ferricytochrome b5 (MNXM726598) + 2 H2O (WATER)
Not balanced or not checked.
Compounds:
- (8Z,11Z,14Z)-eicosatrienoyl-CoA (MNXM1104037; chebi:74264), C41H64N7O17P3S, charge -4, SMILES CCCCC/C=C\C/C=C\C/C=C\CCCCCCC(=O)SCCNC(=O)CCNC(=O)[C@H](O)C(C)(C)COP(=O)([O-])OP(=O)([O-])OC[C@H]1O[C@@H](N2C=NC3=C2N=CN=C3N)[C@H](O)[C@@H]1OP(=O)([O-])[O-]
- Ferrocytochrome b5 (MNXM726616; keggC:C00999)
- O2 (MNXM735438; chebi:15379), O2, charge 0, SMILES O=O
- (5Z,8Z,11Z,14Z)-eicosatetraenoyl-CoA (MNXM1104493; chebi:57368), C41H62N7O17P3S, charge -4, SMILES CCCCC/C=C\C/C=C\C/C=C\C/C=C\CCCC(=O)SCCNC(=O)CCNC(=O)[C@H](O)C(C)(C)COP(=O)([O-])OP(=O)([O-])OC[C@H]1O[C@@H](N2C=NC3=C2N=CN=C3N)[C@H](O)[C@@H]1OP(=O)([O-])[O-]
- Ferricytochrome b5 (MNXM726598; keggC:C00996)
- H2O (WATER; mnx:WATER), H2O, charge 0, SMILES [H]O[H]
EC numbers: 1.14.19.44 (acyl-CoA (8-3)-desaturase)

The same reaction in each source database:
- KEGG R11059 (8,11,14-eicosatrienoyl-CoA,ferrocytochrome-b5:oxygen oxidoreductase (5,6-cis-dehydrogenating)): 8,11,14-Eicosatrienoyl-CoA + 2 Ferrocytochrome b5 + Oxygen + 2 H+ <=> Arachidonyl-CoA + 2 Ferricytochrome b5 + 2 H2O
